Organism: Escherichia coli K-12
Cofactors: Zinc
EC: 3.1.2.6

## Reactions catalysed
S-Lactoylglutathione + Water => Glutathione + Hydrogen Ion + L-Lactic acid

## Function
Involved in hydrolase activity. Thiolesterase that catalyzes the hydrolysis of S-D- lactoyl-glutathione to form glutathione and D-lactic acid.

Enzyme or complex: glyoxalase II (Hydroxyacylglutathione hydrolase, gloB, UniProt P0AC84)